Crosstalk between metabolic intermediates, epigenetic regulators and transcriptional induction

Organism: Plasmodium falciparum 3D7
Source: Malaria Parasite Metabolic Pathways (MPMP)

Roles in the map and the genes that fill them:
- ACS (EC 6.2.1.1): PF3D7_0627800 (acetyl-CoA synthetase)
- AP2-G: PF3D7_1222600 (AP2 domain transcription factor AP-G)
- CS-II (EC 2.3.3.1): PF3D7_0609200 (citrate synthase-like protein, putative)
- GCN5 (EC 2.3.1.48): PF3D7_0823300 (histone acetyltransferase GCN5)
- JmJC (EC 1.14.11.27): PF3D7_1122200 (jmjc domain-containing protein 3 , jmjc3)
- LDH (EC 1.1.1.27): PF3D7_1324900 (L-lactate dehydrogenase)
- PMT (EC 2.1.1.103): PF3D7_1343000 (phosphoethanolamine N-methyltransferase)
- SAM (EC 2.1.1.35): PF3D7_1306300 (SAM dependent methyltransferase, putative)
- SAM (EC 2.1.1.220): PF3D7_1332500 (SAM-dependent RNA methyltransferase, putative)
- SET (EC 2.1.1.43): PF3D7_1115200 (histone-lysine n-methyltransferase set7)
- Sir2 (EC 3.5.1.98): PF3D7_1451400 (transcriptional regulatory protein sir2b)

Category: Physiology > Other functional processes
